High-throughput cluster 120
Organism: Saccharomyces cerevisiae S288C
Source: YHTP2008, clusters from affinity purification and mass spectrometry

Subunits:
1. ILS1
2. MAE1
3. TOM1
4. TUB3

Related known complex: Tubulins